Relations of Homo sapiens SLC7A7 in Recon X, through Pathway Commons
Pathway Commons derived these pairs by rule from the database's reactions. Any PMIDs belong to those reactions, and may not test the pair.

SLC7A7 catalyses a step that follows the step catalysed by ABCA1 [PMID 200, 10574970, 11546643, 14770309, 14770310, 18195088]; ACE2 [PMID 10969042, 11384769, 11546643, 11815627, 18195088]; ASL [PMID 2263616, 3463959, 9256435, 9878049, 10080182, 10080183 and 7 more]; ATP1A1 [PMID 2430951, 2477373, 2559024, 2838329, 8798450, 8833915 and 19 more]; ATP1A2 [PMID 2430951, 2477373, 2559024, 2838329, 8798450, 8833915 and 19 more]; ATP1A3 [PMID 2430951, 2477373, 2559024, 2838329, 8798450, 8833915 and 19 more]; ATP1A4 [PMID 2430951, 2477373, 2559024, 2838329, 8798450, 8833915 and 19 more]; ATP1B1 [PMID 2430951, 2477373, 2559024, 2838329, 8798450, 8833915 and 19 more]; ATP1B2 [PMID 2430951, 2477373, 2559024, 2838329, 8798450, 8833915 and 19 more]; ATP1B3 [PMID 2430951, 2477373, 2559024, 2838329, 8798450, 8833915 and 19 more]; ATP1B4 [PMID 8833915, 9159180, 10456317, 11546643, 14770310, 18195088]; BTD [PMID 12459313, 14770310, 15059618]; CPA1 [PMID 1309362, 1800960, 11546643, 18195088]; CPA2 [PMID 1309362, 1800960, 11546643, 18195088]; CPA6 [PMID 1309362, 1800960, 11546643, 18195088]; GATM [PMID 8547310, 11546643, 18195088]; HACD1 [PMID 8602861, 8661012, 10395894, 10721716, 11546643, 14770310 and 2 more]; HACD2 [PMID 8602861, 8661012, 10395894, 10721716, 11546643, 14770310 and 2 more]; SLC12A1 [PMID 7629105, 8640224, 10617769, 11546643, 12657561, 12739168 and 2 more]; SLC13A1 [PMID 10811962, 11161786, 11546643, 14770310, 18195088]; SLC13A2 [PMID 8946005, 8967342, 11546643, 12177002, 12445824, 14770310 and 1 more]; SLC13A3 [PMID 10099705, 10794676, 11546643, 14770310, 18195088]; SLC13A4 [PMID 10535998, 11546643, 14770310, 15607730, 18195088]; SLC13A5 [PMID 8946005, 8967342, 11546643, 12177002, 12445824, 14770310 and 1 more]; SLC16A10 [PMID 11546643, 11827462, 14624363, 15659399, 18195088].
SLC7A7 catalyses a step that follows the step catalysed by SLC17A1 [PMID 8815811, 11546643, 12750889, 12759754, 12811560, 14770310 and 1 more]; SLC17A2 [PMID 8815811, 11546643, 12750889, 12759754, 12811560, 14770310 and 1 more]; SLC17A3 [PMID 8815811, 11546643, 12750889, 12759754, 12811560, 14770310 and 1 more]; SLC17A4 [PMID 8815811, 11546643, 12750889, 12759754, 12811560, 14770310 and 1 more]; SLC1A4 [PMID 11546643, 14530974, 14770310, 18195088]; SLC1A5 [PMID 11546643, 14530974, 14770310, 18195088]; SLC20A1 [PMID 8815811, 11546643, 12750889, 12759754, 12811560, 14770310 and 1 more]; SLC22A5 [PMID 11133652, 12719981, 14770310]; SLC23A1 [PMID 10471399, 10556483, 10556521, 10631088, 11546643, 14770310 and 2 more]; SLC24A2 [PMID 9478004, 10484410, 10662833, 11294880, 11546643, 12379639 and 3 more]; SLC24A3 [PMID 9478004, 10484410, 10662833, 11294880, 11546643, 12379639 and 3 more]; SLC25A15 [PMID 11546643, 14598172, 14770310, 18195088]; SLC25A2 [PMID 11546643, 14598172, 14770310, 18195088]; SLC27A2 [PMID 10479480, 11546643, 12856180, 14770310, 15522816, 18195088]; SLC27A3 [PMID 9878842, 11546643, 12856180, 14770310, 15522816, 18195088]; SLC27A4 [PMID 9878842, 11546643, 12856180, 14770310, 15522816, 18195088]; SLC27A5 [PMID 10479480, 11546643, 12856180, 14770310, 15522816, 18195088]; SLC34A2 [PMID 8815811, 11546643, 12750889, 12759754, 12811560, 14770310 and 1 more]; SLC34A3 [PMID 8815811, 11546643, 12750889, 12759754, 12811560, 14770310 and 1 more]; SLC36A1 [PMID 11390972, 11546643, 11959859, 18195088]; SLC38A3 [PMID 10823827, 11546643, 12845534, 14770310, 18195088]; SLC38A4 [PMID 1348489, 7534987, 8954799, 11342143, 11414754, 11546643 and 5 more]; SLC38A5 [PMID 10823827, 11546643, 12845534, 14770310, 18195088]; SLC3A1 [PMID 9878049, 10080182, 10080183, 10631139, 10903140, 10958334 and 5 more]; SLC3A2 [PMID 200, 10574970, 10734121, 10863037, 11546643, 12634921 and 4 more].
SLC7A7 catalyses a step that follows the step catalysed by SLC43A1 [PMID 11546643, 12930836, 14624363, 15659399, 18195088]; SLC43A2 [PMID 11546643, 11827462, 12930836, 14624363, 15659399, 18195088]; SLC4A10 [PMID 11546643, 14722772, 14770310, 18195088]; SLC4A7 [PMID 9235899, 9651366, 9878049, 10080182, 10080183, 10347222 and 15 more]; SLC4A8 [PMID 11546643, 14722772, 14770310, 18195088]; SLC5A1 [PMID 1372904, 2490366, 7537337, 7789985, 8063771, 8559252 and 11 more]; SLC5A10 [PMID 1372904, 1415574, 7537337, 7789985, 8282810, 11133510 and 6 more]; SLC5A11 [PMID 1372904, 7537337, 7789985, 11546643, 12039040, 12133831 and 4 more]; SLC5A12 [PMID 1372904, 1415574, 7537337, 7789985, 8282810, 11133510 and 6 more]; SLC5A2 [PMID 1372904, 1415574, 7537337, 7789985, 8282810, 11133510 and 6 more]; SLC5A3 [PMID 1372904, 1415574, 2490366, 7537337, 7789985, 8063771 and 17 more]; SLC5A5 [PMID 1372904, 2490366, 7537337, 7789985, 8063771, 8559252 and 11 more]; SLC5A7 [PMID 11027560, 11068039, 11546643, 12675135, 14770310, 18195088]; SLC5A9 [PMID 1372904, 1415574, 7537337, 7789985, 8282810, 11133510 and 7 more]; SLC6A1 [PMID 11546643, 12719981, 14770310, 18195088]; SLC6A11 [PMID 11546643, 12719981, 14770310, 18195088]; SLC6A12 [PMID 11546643, 12719981, 14770310, 18195088]; SLC6A13 [PMID 11546643, 12719981, 14770310, 18195088]; SLC6A14 [PMID 11133652, 11546643, 12719981, 14770310, 18195088]; SLC6A2 [PMID 11546643, 12719981, 14770310, 18195088]; SLC6A3 [PMID 11546643, 12719981, 14770310, 18195088]; SLC6A4 [PMID 11546643, 12719981, 14770310, 18195088]; SLC6A5 [PMID 11546643, 12719981, 14770310, 18195088]; SLC6A6 [PMID 11546643, 12719981, 14770310, 18195088]; SLC6A7 [PMID 11546643, 12719981, 14770310, 18195088].
SLC7A7 catalyses a step that follows the step catalysed by SLC6A8 [PMID 11546643, 12719981, 14770310, 18195088]; SLC7A1 [PMID 1348489, 7534987, 8954799, 11342143, 11414754, 11546643 and 7 more]; SLC7A10 [PMID 10734121, 10863037, 11546643, 14770310, 18195088]; SLC7A2 [PMID 1348489, 7534987, 8954799, 11342143, 11414754, 11546643 and 5 more]; SLC7A3 [PMID 1348489, 7534987, 8954799, 11342143, 11414754, 11546643 and 5 more]; SLC7A5 [PMID 11546643, 12634921, 14770309, 14770310, 18195088, 19035290]; SLC7A6 [PMID 11546643, 14770309, 14770310, 18195088]; SLC7A8 [PMID 200, 10574970, 11546643, 14770309, 14770310, 18195088]; SLC7A9 [PMID 9878049, 10080182, 10080183, 10631139, 10903140, 10958334 and 6 more]; SLC8A2 [PMID 2484986, 11546643, 12406570, 14770310, 18195088]; SLC9A1 [PMID 2536298, 2581505, 7631746, 7759094, 8199403, 8595899 and 6 more]; SLC9A2 [PMID 2536298, 2581505, 7631746, 7759094, 8199403, 8595899 and 6 more]; SLC9A3 [PMID 2536298, 2581505, 7631746, 7759094, 8199403, 8595899 and 6 more]; SLC9A4 [PMID 2536298, 2581505, 7631746, 7759094, 8199403, 8595899 and 6 more]; SUOX [PMID 7515853, 11125020, 11546643, 18195088]; TPSAB1 [PMID 1800960, 11546643, 18195088]; TPSB2 [PMID 1800960, 11546643, 18195088]; TPSD1 [PMID 1800960, 11546643, 18195088].
SLC7A7 catalyses a step that precedes the step catalysed by ABCA1 [PMID 200, 10574970, 11546643, 14770309, 14770310, 18195088]; ACE2 [PMID 10969042, 11384769, 11546643, 11815627, 18195088]; ACY1 [PMID 9518469, 11546643, 18195088]; ASNS [PMID 2564390, 2886907, 11546643, 18195088]; ATP1A1 [PMID 2430951, 2477373, 2559024, 2838329, 8798450, 8833915 and 15 more]; ATP1A2 [PMID 2430951, 2477373, 2559024, 2838329, 8798450, 8833915 and 15 more]; ATP1A3 [PMID 2430951, 2477373, 2559024, 2838329, 8798450, 8833915 and 15 more]; ATP1A4 [PMID 2430951, 2477373, 2559024, 2838329, 8798450, 8833915 and 15 more]; ATP1B1 [PMID 2430951, 2477373, 2559024, 2838329, 8798450, 8833915 and 15 more]; ATP1B2 [PMID 2430951, 2477373, 2559024, 2838329, 8798450, 8833915 and 15 more]; ATP1B3 [PMID 2430951, 2477373, 2559024, 2838329, 8798450, 8833915 and 15 more]; ATP1B4 [PMID 8833915, 9159180, 10456317, 11546643, 14770310, 18195088]; BCAT1 [PMID 6933702, 9165094, 11546643, 18195088]; CAD [PMID 6469715, 10347152, 11546643, 14770310, 18195088]; CNDP1 [PMID 4919261, 6993048, 11546643, 12473676, 18195088, 20178671]; CNDP2 [PMID 964683, 4074331, 4919261, 6993048, 11546643, 12473676 and 2 more]; CTPS2 [PMID 11546643, 18195088]; DPEP1 [PMID 964683, 4074331, 11546643, 18195088]; FAM227B [PMID 448355, 487087, 11546643, 18195088]; GALK1 [PMID 448355, 487087, 11546643, 18195088]; GFPT1 [PMID 1460020, 10198162, 11546643, 11842094, 18195088]; GFPT2 [PMID 1460020, 10198162, 11546643, 11842094, 18195088]; GGT1 [PMID 11546643, 15469854, 18195088]; GMPS [PMID 11546643, 18195088]; GOT1 [PMID 11546643, 18195088].
SLC7A7 catalyses a step that precedes the step catalysed by GPT [PMID 11546643, 11863375, 18195088]; GPT2 [PMID 11546643, 11863375, 18195088]; HAL [PMID 8530107, 11546643, 18195088]; HDC [PMID 11546643, 14466899, 18195088]; LAP3 [PMID 1908238, 1931152, 11546643, 18195088]; MAT1A [PMID 11546643, 18195088]; MAT2A [PMID 11546643, 18195088]; MAT2B [PMID 11546643, 18195088]; NADSYN1 [PMID 11546643, 18195088]; NME1 [PMID 1296212, 3003500, 4762917, 4797019, 4822504, 5059882 and 3 more]; NME1-NME2 [PMID 1296212, 3003500, 4762917, 4797019, 4822504, 5059882 and 3 more]; NME2 [PMID 1296212, 3003500, 4762917, 4797019, 4822504, 5059882 and 3 more]; NME3 [PMID 1296212, 3003500, 4762917, 4797019, 4822504, 5059882 and 3 more]; NME4 [PMID 1296212, 3003500, 4762917, 4797019, 4822504, 5059882 and 3 more]; NME5 [PMID 1296212, 3003500, 4762917, 4797019, 4822504, 5059882 and 3 more]; NME6 [PMID 1296212, 3003500, 4762917, 4797019, 4822504, 5059882 and 3 more]; NME7 [PMID 1296212, 3003500, 4762917, 4797019, 4822504, 5059882 and 3 more]; OGDH [PMID 3298976, 4074362, 11546643, 18195088]; OGDHL [PMID 3298976, 4074362, 11546643, 18195088]; PAH [PMID 9450897, 10727395, 11546643, 18195088]; PKLR [PMID 1296212, 3003500, 4762917, 4797019, 4822504, 5059882 and 3 more]; PKM [PMID 1296212, 3003500, 4762917, 4797019, 4822504, 5059882 and 3 more]; PLD2 [PMID 11182251, 14770310]; PLPBP [PMID 11546643, 18195088]; PPAT [PMID 8106516, 8380692, 9108165, 11546643, 18195088].
SLC7A7 catalyses a step that precedes the step catalysed by PTDSS1 [PMID 14770310]; PTDSS2 [PMID 14770310]; SDS [PMID 2674117, 14770310]; SHMT1 [PMID 8505317, 8611185, 9038835, 14770310]; SLC12A1 [PMID 7629105, 8640224, 10617769, 11546643, 12657561, 12739168 and 2 more]; SLC13A1 [PMID 10811962, 11161786, 11546643, 14770310, 18195088]; SLC13A2 [PMID 8946005, 8967342, 11546643, 12177002, 12445824, 14770310 and 1 more]; SLC13A3 [PMID 10099705, 10794676, 11546643, 14770310, 18195088]; SLC13A4 [PMID 10535998, 11546643, 14770310, 15607730, 18195088]; SLC13A5 [PMID 8946005, 8967342, 11546643, 12177002, 12445824, 14770310 and 1 more]; SLC16A10 [PMID 11546643, 11827462, 14624363, 15659399, 18195088]; SLC17A1 [PMID 8815811, 11546643, 12750889, 12759754, 12811560, 14770310 and 1 more]; SLC17A2 [PMID 8815811, 11546643, 12750889, 12759754, 12811560, 14770310 and 1 more]; SLC17A3 [PMID 8815811, 9878049, 10903140, 11546643, 12750889, 12759754 and 4 more]; SLC17A4 [PMID 8815811, 11546643, 12750889, 12759754, 12811560, 14770310 and 1 more]; SLC1A4 [PMID 11546643, 14530974, 14770310, 18195088]; SLC1A5 [PMID 11546643, 14530974, 14770310, 18195088]; SLC20A1 [PMID 8815811, 11546643, 12750889, 12759754, 12811560, 14770310 and 1 more]; SLC22A5 [PMID 11133652, 12719981, 14770310]; SLC23A1 [PMID 10471399, 10556483, 10556521, 10631088, 11546643, 14770310 and 2 more]; SLC24A2 [PMID 9478004, 10484410, 10662833, 11294880, 11546643, 12379639 and 3 more]; SLC24A3 [PMID 9478004, 10484410, 10662833, 11294880, 11546643, 12379639 and 3 more]; SLC27A2 [PMID 10479480, 11546643, 12856180, 14770310, 15522816, 18195088]; SLC27A3 [PMID 9878842, 11546643, 12856180, 14770310, 15522816, 18195088]; SLC27A4 [PMID 9878842, 11546643, 12856180, 14770310, 15522816, 18195088].
SLC7A7 catalyses a step that precedes the step catalysed by SLC27A5 [PMID 10479480, 11546643, 12856180, 14770310, 15522816, 18195088]; SLC34A2 [PMID 8815811, 11546643, 12750889, 12759754, 12811560, 14770310 and 1 more]; SLC34A3 [PMID 8815811, 11546643, 12750889, 12759754, 12811560, 14770310 and 1 more]; SLC36A1 [PMID 11390972, 11546643, 11959859, 18195088]; SLC38A3 [PMID 10823827, 11546643, 12845534, 14770310, 18195088]; SLC38A4 [PMID 1348489, 7534987, 8954799, 11342143, 11414754, 11546643 and 5 more]; SLC38A5 [PMID 10823827, 11546643, 12845534, 14770310, 18195088]; SLC3A1 [PMID 8054986, 9878049, 10903140, 10958334, 11157794, 11318953 and 6 more]; SLC3A2 [PMID 200, 10574970, 10734121, 10863037, 11546643, 12634921 and 4 more]; SLC43A1 [PMID 11546643, 12930836, 14624363, 15659399, 18195088]; SLC43A2 [PMID 11546643, 11827462, 12930836, 14624363, 15659399, 18195088]; SLC4A10 [PMID 11546643, 14722772, 14770310, 18195088]; SLC4A7 [PMID 9235899, 9651366, 9878049, 10347222, 10362779, 10545938 and 11 more]; SLC4A8 [PMID 11546643, 14722772, 14770310, 18195088]; SLC5A1 [PMID 1372904, 2490366, 7537337, 7789985, 8063771, 8559252 and 11 more]; SLC5A10 [PMID 1372904, 1415574, 7537337, 7789985, 8282810, 11133510 and 6 more]; SLC5A11 [PMID 1372904, 7537337, 7789985, 11546643, 12039040, 12133831 and 4 more]; SLC5A12 [PMID 1372904, 1415574, 7537337, 7789985, 8282810, 11133510 and 6 more]; SLC5A2 [PMID 1372904, 1415574, 7537337, 7789985, 8282810, 11133510 and 6 more]; SLC5A3 [PMID 1372904, 1415574, 2490366, 7537337, 7789985, 8063771 and 17 more]; SLC5A5 [PMID 1372904, 2490366, 7537337, 7789985, 8063771, 8559252 and 11 more]; SLC5A7 [PMID 11027560, 11068039, 11546643, 12675135, 14770310, 18195088]; SLC5A9 [PMID 1372904, 1415574, 7537337, 7789985, 8282810, 11133510 and 7 more]; SLC6A1 [PMID 11546643, 12719981, 14770310, 18195088]; SLC6A11 [PMID 11546643, 12719981, 14770310, 18195088].
SLC7A7 catalyses a step that precedes the step catalysed by SLC6A12 [PMID 11546643, 12719981, 14770310, 18195088]; SLC6A13 [PMID 11546643, 12719981, 14770310, 18195088]; SLC6A14 [PMID 11133652, 11546643, 12719981, 14770310, 18195088]; SLC6A2 [PMID 11546643, 12719981, 14770310, 18195088]; SLC6A3 [PMID 11546643, 12719981, 14770310, 18195088]; SLC6A4 [PMID 11546643, 12719981, 14770310, 18195088]; SLC6A5 [PMID 11546643, 12719981, 14770310, 18195088]; SLC6A6 [PMID 8010975, 11546643, 12719981, 14770310, 18195088]; SLC6A7 [PMID 11546643, 12719981, 14770310, 18195088]; SLC6A8 [PMID 11546643, 12719981, 14770310, 18195088]; SLC7A1 [PMID 1348489, 7534987, 8954799, 11342143, 11414754, 11546643 and 7 more]; SLC7A10 [PMID 10734121, 10863037, 11546643, 14770310, 18195088]; SLC7A2 [PMID 1348489, 7534987, 8954799, 11342143, 11414754, 11546643 and 5 more]; SLC7A3 [PMID 1348489, 7534987, 8954799, 11342143, 11414754, 11546643 and 5 more]; SLC7A5 [PMID 11546643, 12634921, 14770309, 14770310, 18195088, 19035290]; SLC7A6 [PMID 11546643, 14770309, 14770310, 18195088]; SLC7A8 [PMID 200, 10574970, 11546643, 14770309, 14770310, 18195088]; SLC7A9 [PMID 8054986, 9878049, 10903140, 10958334, 11157794, 11318953 and 6 more]; SLC8A2 [PMID 2484986, 11546643, 12406570, 14770310, 18195088]; SLC9A1 [PMID 2536298, 2581505, 7631746, 7759094, 8199403, 8595899 and 6 more]; SLC9A2 [PMID 2536298, 2581505, 7631746, 7759094, 8199403, 8595899 and 6 more]; SLC9A3 [PMID 2536298, 2581505, 7631746, 7759094, 8199403, 8595899 and 6 more]; SLC9A4 [PMID 2536298, 2581505, 7631746, 7759094, 8199403, 8595899 and 6 more]; SLC9A7 [PMID 9878049, 10903140, 11279194, 11546643, 11940519, 14770310 and 2 more]; SLC9A8 [PMID 9878049, 10903140, 11279194, 11546643, 14770310, 15522866 and 1 more].
SLC7A7 catalyses a step that precedes the step catalysed by SPTLC1 [PMID 14770310]; SPTLC2 [PMID 14770310].
SLC7A7 controls transport of the chemical L-alanine [PMID 11546643, 18195088]; L-argininium(1+) [PMID 9878049, 10903140, 11546643, 18195088]; L-glutamine [PMID 11546643, 18195088]; L-histidine [PMID 11546643, 18195088]; L-leucine [PMID 11546643, 18195088]; L-lysinium(1+) [PMID 14770310]; L-methionine [PMID 11546643, 18195088]; L-phenylalanine [PMID 11546643, 18195088]; L-serine [PMID 14770310]; Sodium [PMID 11546643, 14770310, 18195088].
SLC7A7 is in a complex with SLC3A1.